homeobox protein GBX
KEGG ortholog K09321
Symbol: GBX

[Functional classification]
* KEGG Orthology (KO) > Brite Hierarchies > Protein families: genetic information processing > Transcription factors
* Transcription factors > Eukaryotic type > Helix-turn-helix > Homeo domain ANTP: HOXL

[Genes in model organisms]
* Homo sapiens (human): GBX1, GBX2
* Mus musculus (house mouse): Gbx2, Gbx1
* Drosophila melanogaster (fruit fly): unpg
* Rattus norvegicus (rat): Gbx2, Gbx1
* Danio rerio (zebrafish): gbx1, gbx2

[References]
* Hirth F et al. An urbilaterian origin of the tripartite brain: developmental genetic insights from Drosophila. Development 130:2365-73 (2003) doi:10.1242/dev.00438
